Celastrol: A Promising Agent Fighting against Cardiovascular Diseases
Celastrol: A Promising Agent Fighting against Cardiovascular Diseases. Zhexi Li, et al. Antioxidants (Basel). 2022 Aug;11(8):1597. PMC9405053, F2

The beneficial effects of celastrol against valvular and vascular calcification. Celastrol, as a natural potent NOX2 inhibitor, alleviates calcific aortic valve disease (CAVD) by blocking glycogen synthase kinase 3 beta (GSK3 β)/β-catenin pathway in aortic valve interstitial cells (AVICs). Likewise, celastrol reduces reactive oxygen species (ROS) production and oxidative stress by upregulating haem oxygenase-1 (HMOX-1) in vascular smooth muscle cells (VSMCs). Celastrol also has the capacity to alleviate both valvular and vascular calcification via inhibition of bone morphogenetic protein 2 (BMP2)-Smad1/5 and Wnt/β-catenin signalling. Green arrow indicates “increase”, red arrows indicate “decrease”.

Automatic matches of the figure's words to Homo sapiens gene names (unchecked): CTNNB1, GSK3B, HMOX1
